# Vasicinol
KEGG compound C10743
Also called: Pyrrolo(2,1-b)quinazoline-3,7-diol, 1,2,3,9-tetrahydro-, (R)-

## Properties
* Formula: C11H12N2O2
* Exact mass: 204.0899
* Mol weight: 204.22

## Classification
* Phytochemical compounds > Alkaloids > Alkaloids derived from tryptophan and anthranilic acid > Quinazoline alkaloids

## Cross-references
* CAS: 5081-51-6
* PubChem: 12926
* KNApSAcK: C00002201
* NIKKAJI: J2.375.169K
